Reaction: 2 methylpropanoic acid + ATP = Isobutyryl phosphate + ADP
Not balanced or not checked.

The same reaction in each source database:
- BiGG: ATP C10H12N5O13P3 + 2 methylpropanoic acid = ADP C10H12N5O10P2 + Isobutyryl phosphate

Names: Isobutyryl p acyl kinase

Source identifiers: BiGG ACKVAL
MetaNetX MNXR154207
